A human disease entry

Drugs:
Sumatriptan succinate

This disease is Cluster headache.
KEGG disease H01588
Category: Nervous system disease

Cluster headache (CH) is the commonest of the trigeminal autonomic cephalalgias (TAC) characterized by attacks of severe, strictly unilateral pain, which is orbital, supraorbital, temporal, or in any combination of these sites, with duration of pain attacks of 15 to 180 min. The pain of CH is associated with ipsilateral conjunctival injection, lacrimation, nasal congestion, rhinorrhea, forehead and facial sweating, miosis, ptosis and/or eyelid edema, and/or restlessness or agitation. Headaches often recur at the same time each day during the cluster period, which can last for weeks to months. CH occurs more commonly in male patients (2.5:1 to 4.3:1 male to female) with an average age of onset in the third or fourth decade. The pathophysiology of CH is not fully understood, but may include a genetic component. Treatment focuses on avoiding triggers and includes abortive therapies, prophylaxis during the cluster period, and long-term treatment in patients with chronic CH. Evidence supports the use of supplemental oxygen, sumatriptan, and zolmitriptan for acute treatment of episodic CH. Verapamil is used to treat chronic CH. More invasive treatments, including nerve stimulation and surgery, may be helpful in refractory cases.

Classification:
Human diseases in ICD-11 classification > 08 Diseases of the nervous system > Headache disorders > 8A82  Trigeminal autonomic cephalalgias

Cross-references:
ICD-11: 8A82
MeSH: D003027

References:
VanderPluym J. Cluster Headache: Special Considerations for Treatment of Female Patients of Reproductive Age and Pediatric Patients. Curr Neurol Neurosci Rep 16:5 (2016) PMID:26711274 [description, drug]
Gooriah R et al. Evidence-based treatments for cluster headache. Ther Clin Risk Manag 11:1687-96 (2015) doi:10.2147/TCRM.S94193
Weaver-Agostoni J. Cluster headache. Am Fam Physician 88:122-8 (2013)
